Relations of Homo sapiens ACOT7 in HumanCyc, through Pathway Commons
The pairs below are inferred automatically from reactions and complexes. Any citations are for those, not for the pair itself.

ACOT7 catalyses a step that follows the step catalysed by ACAA1 [PMID 6766863, 11330072]; ACAA2 [PMID 7649996, 7775433, 7923814, 9153233, 9469587, 9568246 and 17 more]; HADHB [PMID 7639525, 7649996, 7775433, 7923814, 9153233, 9469587 and 17 more]; SCP2 [PMID 9153233, 10092594, 10578051, 10706581, 10817395, 10944470 and 5 more].
ACOT7 catalyses a step that precedes the step catalysed by AACS [PMID 7061490, 11696000, 12623130, 15638818, 16423998, 16934754 and 11 more]; ABHD14B [PMID 31478652]; ACAA1 [PMID 3597357, 4062874, 6766863, 10502673, 11013297, 11330072]; ACAA2 [PMID 3597357, 4062874, 7649996, 7775433, 7923814, 9153233 and 22 more]; ACAT1 [PMID 676035, 5725512, 9153233, 10092594, 10578051, 10817395 and 7 more]; ACAT2 [PMID 15733928]; ACLY [PMID 1371749, 11696000, 15638818, 16423998, 16934754, 16940157 and 15 more]; ACSF3 [PMID 21846720]; ACSL3 [PMID 9153233, 9784915, 10092594, 10479480, 10548543, 10578051 and 27 more]; ACSL6 [PMID 10548543, 11696000, 15638818, 15655248, 16423998, 16934754 and 11 more]; ACSM1 [PMID 3297476, 9153233, 10092594, 10434065, 10578051, 10817395 and 7 more]; ACSM3; ACSM4; ACSM5; ACSM6; ACSS1 [PMID 4326157, 9153233, 10092594, 10578051, 10817395, 10944470 and 6 more]; ACSS2 [PMID 10843999, 11696000, 15638818, 16423998, 16934754, 16940157 and 8 more]; ACSS3; ALDH1B1; ALDH3A1; ALDH3B1; ALDH3B2; ALDH6A1 [PMID 1527093, 6418146, 9153233, 10092594, 10578051, 10817395 and 7 more]; BCKDHA [PMID 1429740, 2365818, 2914958, 3718468, 9153233, 9621512 and 9 more]; BCKDHB [PMID 1429740, 2365818, 2699399, 2914958, 3718468, 9153233 and 11 more].
ACOT7 catalyses a step that precedes the step catalysed by CPT1A [PMID 9691089]; CPT1B [PMID 9344464]; CPT1C; CPT2 [PMID 1528846, 1988962, 9153233, 10092594, 10578051, 10817395 and 7 more]; DBT [PMID 1429740, 2365818, 2914958, 3718468, 9153233, 9621512 and 9 more]; DHTKD1 [PMID 23141293]; DLD [PMID 1429740, 1542694, 2365818, 2914958, 3718468, 9153233 and 12 more]; HADHB [PMID 3597357, 4062874, 7639525, 7649996, 7775433, 7923814 and 22 more]; SCP2 [PMID 9153233, 10092594, 10578051, 10706581, 10817395, 10944470 and 5 more]; SLC27A4 [PMID 15653672]; SLC27A5 [PMID 10479480, 10749848, 11696000, 11980911, 15638818, 16423998 and 10 more].
ACOT7 controls consumption of (3E,5Z)-tetradecadienoyl-CoA(4-); palmitoyl-CoA(4-).
ACOT7 controls production of (3E,5Z)-tetradecadienoate; hexadecanoate.